CDKN1A: innate immunity interactions
Curated in InnateDB. Organism: Homo sapiens.

- AKT2 interacts with CDKN1A (physical association). coimmunoprecipitation, fibroblast, PMID 16982699
- APP interacts with CDKN1A (physical association). protein array, PMID 21832049
- CCND1 interacts with CDKN1A (physical association). coimmunoprecipitation, PMID 8242751; affinity chromatography technology, PMID 15695403; affinity chromatography technology, PMID 17556661; affinity chromatography technology, PMID 12383116; affinity chromatography technology, PMID 8662825; two hybrid, PMID 21516116; affinity chromatography technology, PMID 23443559; two hybrid, PMID 25416956
- CDKN1A interacts with CDK2 (physical association). anti bait coimmunoprecipitation, PMID 16765349; anti bait coimmunoprecipitation, PMID 16962592; coimmunoprecipitation, keratinocyte, keratinocyte cell line, PMID 9736735; affinity chromatography technology, PMID 15647383; affinity chromatography technology, PMID 15557281; affinity chromatography technology, PMID 20102411; anti bait coimmunoprecipitation, fibroblast, lung fibroblast cell line, PMID 20839231; affinity chromatography technology, PMID 12839982; affinity chromatography technology, PMID 10878006; affinity chromatography technology, PMID 9858587; affinity chromatography technology, PMID 20587660; affinity chromatography technology, PMID 12417722; affinity chromatography technology, PMID 12383116; affinity chromatography technology, PMID 9464540; affinity chromatography technology, PMID 9632134; affinity chromatography technology, PMID 12800980; affinity chromatography technology, PMID 12949733; affinity chromatography technology, PMID 13678583; affinity chromatography technology, PMID 10874474; affinity chromatography technology, PMID 11477082; affinity chromatography technology, PMID 9658399; affinity chromatography technology, PMID 18850315; affinity chromatography technology, PMID 9380407; affinity chromatography technology, PMID 9218599; affinity chromatography technology, PMID 10918595; affinity chromatography technology, PMID 11302688; affinity chromatography technology, PMID 9472014; affinity chromatography technology, PMID 16765349; affinity chromatography technology, PMID 8641969; affinity chromatography technology, PMID 9660939; affinity chromatography technology, PMID 10022118; proximity ligation assay, PMID 25241761; affinity chromatography technology, PMID 9546435; affinity chromatography technology, PMID 8622677; affinity chromatography technology, PMID 23602568; affinity chromatography technology, PMID 23455922; affinity chromatography technology, PMID 23443559; anti bait coimmunoprecipitation, PMID 24358021; two hybrid, PMID 8242751
- CDKN1A interacts with CDK2 (physical association; CDKN1A dna). anti bait coimmunoprecipitation, PMID 16765349; anti bait coimmunoprecipitation, PMID 16962592; coimmunoprecipitation, keratinocyte, keratinocyte cell line, PMID 9736735; affinity chromatography technology, PMID 15647383; affinity chromatography technology, PMID 15557281; affinity chromatography technology, PMID 20102411; anti bait coimmunoprecipitation, fibroblast, lung fibroblast cell line, PMID 20839231; affinity chromatography technology, PMID 12839982; affinity chromatography technology, PMID 10878006; affinity chromatography technology, PMID 9858587; affinity chromatography technology, PMID 20587660; affinity chromatography technology, PMID 12417722; affinity chromatography technology, PMID 12383116; affinity chromatography technology, PMID 9464540; affinity chromatography technology, PMID 9632134; affinity chromatography technology, PMID 12800980; affinity chromatography technology, PMID 12949733; affinity chromatography technology, PMID 13678583; affinity chromatography technology, PMID 10874474; affinity chromatography technology, PMID 11477082; affinity chromatography technology, PMID 9658399; affinity chromatography technology, PMID 18850315; affinity chromatography technology, PMID 9380407; affinity chromatography technology, PMID 9218599; affinity chromatography technology, PMID 10918595; affinity chromatography technology, PMID 11302688; affinity chromatography technology, PMID 9472014; affinity chromatography technology, PMID 16765349; affinity chromatography technology, PMID 8641969; affinity chromatography technology, PMID 9660939; affinity chromatography technology, PMID 10022118; proximity ligation assay, PMID 25241761; affinity chromatography technology, PMID 9546435; affinity chromatography technology, PMID 8622677; affinity chromatography technology, PMID 23602568; affinity chromatography technology, PMID 23455922; affinity chromatography technology, PMID 23443559; anti bait coimmunoprecipitation, PMID 24358021; two hybrid, PMID 8242751
- CDKN1A interacts with CDK9 (physical association; CDKN1A dna). chromatin immunoprecipitation assay, epithelial cell of lung, lung adenocarcinoma cell line, PMID 23596302
- CDKN1A interacts with CEBPA (physical association; CDKN1A dna). electrophoretic mobility supershift assay, fibroblast, lung fibroblast, PMID 11818365
- CDKN1A interacts with CUL1 (physical association). coimmunoprecipitation, keratinocyte, keratinocyte cell line, PMID 9736735; affinity chromatography technology, PMID 9736735
- CDKN1A interacts with EBF3 (transcriptional regulation; CDKN1A dna). chromatin immunoprecipitation assay, head and neck squamous cell carcinoma cell line, PMID 19934318
- CDKN1A interacts with GFI1 (transcriptional regulation; CDKN1A dna). chromatin immunoprecipitation assay, epithelial cell, cervical cancer cell line, PMID 16287849
- CDKN1A interacts with HDAC1 (physical association; CDKN1A dna). chromatin immunoprecipitation assay, gastric adenocarcinoma cell line, PMID 19049980; chromatin immunoprecipitation assay, epithelial cell, cervical cancer cell line, PMID 16287849
- CDKN1A interacts with IRF3 (physical association; CDKN1A dna). chromatin immunoprecipitation assay, epithelial cell of lung, lung adenocarcinoma cell line, PMID 23596302
- CDKN1A interacts with NFKB2 (physical association; CDKN1A dna). chromatin immunoprecipitation assays, fibroblast, foreskin fibroblast cell line, PMID 16990795
- CDKN1A interacts with SIPA1 (physical association). coimmunoprecipitation, epithelial cell, embryonic kidney cell line, PMID 21988832
- CDKN1A interacts with TP73 (transcriptional regulation; CDKN1A dna). electrophoretic mobility supershift assay, PMID 12534345
- Complex of 3 interactors (physical association). affinity chromatography technology, PMID 16474839
- Complex of 3 interactors (physical association; CDKN1A dna). chromatin immunoprecipitation assay, epithelial cell, embryonic kidney cell line, PMID 26340092
- Complex of 3 interactors (physical association; CDKN1A dna). chromatin immunoprecipitation assays, epithelial cell, osteosarcoma cell line, PMID 16990795
- E2F1 interacts with CDKN1A (physical association). chromatin immunoprecipitation assay, epithelial cell, osteosarcoma cell line, PMID 22480684
- EGR1 interacts with CDKN1A (physical association; EGR1 dna, CDKN1A dna). chromatin immunoprecipitation assay, lymphocyte, chronic myeloid leukemia cell line, PMID 12890669
- EHMT2 interacts with CDKN1A (physical association; CDKN1A dna). chromatin immunoprecipitation assay, epithelial cell, cervical cancer cell line, PMID 16287849
- EIF2C2 interacts with CDKN1A (physical association). chromatin immunoprecipitation assay, epithelial cell, prostate adenocarcinoma cell line, PMID 23035981
- ELAVL1 interacts with CDKN1A (physical association; CDKN1A rna). coimmunoprecipitation, epithelial cell, osteosarcoma cell line, PMID 17158160; coimmunoprecipitation, epithelial cell, large cell lung cancer cell line, PMID 15371446
- ELAVL1 interacts with CDKN1A (transcriptional regulation; CDKN1A rna). coimmunoprecipitation, epithelial cell, cervical cancer cell line, PMID 15257295
- ELK1 interacts with CDKN1A (physical association). chromatin immunoprecipitation assay, epithelial cell, cervical cancer cell line, PMID 21642427
- EP300 interacts with CDKN1A (physical association). chromatin immunoprecipitation assays, T cell, T-lymphocyte cell line, PMID 15286281; chromatin immunoprecipitation assay, epithelial cell, embryonic kidney cell line, PMID 21804610
- EP300 interacts with CDKN1A (physical association; CDKN1A as promoter; CDKN1A dna). chromatin immunoprecipitation assays, epithelial cell, colorectal cancer cell line, PMID 15509808; cross-linking study, PMID 15664194; affinity chromatography technology, PMID 11314031
- EP300 interacts with CDKN1A (physical association; CDKN1A dna). chromatin immunoprecipitation assays, T cell, T-lymphocyte cell line, PMID 15286281; chromatin immunoprecipitation assay, epithelial cell, embryonic kidney cell line, PMID 21804610
- HNRNPD interacts with CDKN1A (transcriptional regulation; CDKN1A rna). coimmunoprecipitation, epithelial cell, cervical cancer cell line, PMID 15257295
- HNRNPK interacts with CDKN1A (physical association). chromatin immunoprecipitation assay, epithelial cell, cervical cancer cell line, PMID 23092970
- IKZF1 interacts with CDKN1A (physical association; CDKN1A dna). chromatin immunoprecipitation assay, epithelial cell of lung, lung adenocarcinoma cell line, PMID 24522918
- INO80 interacts with CDKN1A (physical association; CDKN1A dna). chromatin immunoprecipitation assay, epithelial cell, embryonic kidney cell line, PMID 26340092
- INPP5D interacts with CDKN1A (physical association). anti bait coimmunoprecipitation, monocyte, histiocytic lymphoma cell, PMID 19322021
- NR3C1 interacts with CDKN1A (physical association; CDKN1A dna). electrophoretic mobility supershift assay, fibroblast, lung fibroblast, PMID 11818365
- PCNA physically interacts with CDKN1A (physical interaction). affinity chromatography technology, PMID 8861969; coimmunoprecipitation, PMID 7911228; pull down, PMID 16082198; pull down, PMID 16474839; two hybrid, PMID 16189514; pull down, PMID 12930846; pull down, PMID 11350925; two hybrid, PMID 11313979; pull down, PMID 8861969; pull down, PMID 9465025; unspecified method, PMID 15576034; pull down, PMID 9545252; affinity chromatography technology, PMID 8647134; affinity chromatography technology, PMID 9178907; coimmunoprecipitation, PMID 9467962; two hybrid, PMID 7780738; two hybrid, PMID 9705499; coimmunoprecipitation, PMID 9632134; coimmunoprecipitation, PMID 11302688; coimmunoprecipitation, PMID 9546435; coimmunoprecipitation, PMID 8662825; isothermal titration calorimetry, PMID 15576034; isothermal titration calorimetry, PMID 23139781; pull down, PMID 22383522; pull down, PMID 7911228; unspecified method, PMID 7780738; two hybrid, PMID 21988832
- REL interacts with CDKN1A (physical association; CDKN1A dna). chromatin immunoprecipitation assay, squamous epithelial cell, head and neck squamous cell carcinoma cell line, PMID 27132513
- RUNX1 interacts with CDKN1A (physical association). chromatin immunoprecipitation assay, T cell, T-lymphocyte cell line, PMID 20506188; chromatin immunoprecipitation assay, epithelial cell, colorectal cancer cell line, PMID 23148227
- RUNX1 interacts with CDKN1A (physical association; CDKN1A dna). chromatin immunoprecipitation assay, T cell, T-lymphocyte cell line, PMID 20506188; chromatin immunoprecipitation assay, epithelial cell, colorectal cancer cell line, PMID 23148227
- SMAD4 interacts with CDKN1A (physical association; CDKN1A dna). chromatin immunoprecipitation assay, hepatocyte, hepatoma cell line, PMID 19139564
- SMARCA4 interacts with CDKN1A (physical association; CDKN1A dna). chromatin immunoprecipitation assay, T cell, T-lymphocyte cell line, PMID 20506188
- SMARCB1 interacts with CDKN1A (physical association; CDKN1A dna). chromatin immunoprecipitation assay, T cell, T-lymphocyte cell line, PMID 20506188
- SP1 interacts with CDKN1A (physical association). unspecified method, PMID 8557703; unspecified method, PMID 9725220; unspecified method, PMID 15694838; unspecified method, PMID 10899165; affinity chromatography technology, epithelial cell, cervical cancer cell line, PMID 22001409; chromatin immunoprecipitation assay, epithelial cell, rhabdomyosarcoma cell line, PMID 24589735
- SP1 interacts with CDKN1A (physical association; CDKN1A dna). unspecified method, PMID 8557703; unspecified method, PMID 9725220; unspecified method, PMID 15694838; unspecified method, PMID 10899165; affinity chromatography technology, epithelial cell, cervical cancer cell line, PMID 22001409; chromatin immunoprecipitation assay, epithelial cell, rhabdomyosarcoma cell line, PMID 24589735
- STAT3 interacts with CDKN1A (physical association; CDKN1A dna). unspecified method, PMID 9694869; chromatin immunoprecipitation assay, B cell, peripheral blood lymphocyte, PMID 25733697
- TOP3A interacts with CDKN1A (physical association; CDKN1A dna). chromatin immunoprecipitation assay, epithelial cell, colorectal cancer cell line, PMID 24526736
- TP53 interacts with CDKN1A (physical association). chromatin immunoprecipitation assays, fibroblast, foreskin fibroblast cell line, PMID 16990795; chromatin immunoprecipitation assays, epithelial cell, osteosarcoma cell line, PMID 19042971; unspecified method, PMID 9679054; unspecified method, PMID 16131611; unspecified method, PMID 16434701; unspecified method, PMID 15184659; chromatin immunoprecipitation assay, epithelial cell, glioblastoma cell line, PMID 18443131; chromatin immunoprecipitation assay, epithelial cell, colorectal cancer cell line, PMID 23148227; chromatin immunoprecipitation assay, epithelial cell, osteosarcoma cell line, PMID 22480684; chromatin immunoprecipitation assay, epithelial cell, cervical cancer cell line, PMID 23092970; chromatin immunoprecipitation assay, epithelial cell, embryonic kidney cell line, PMID 21804610; chromatin immunoprecipitation assay, squamous epithelial cell, lung squamous cell carcinoma cell line, PMID 24853421; chromatin immunoprecipitation assay, epithelial cell, embryonic kidney cell line, PMID 26340092
- TP53 interacts with CDKN1A (physical association; CDKN1A as promoter; CDKN1A dna). chromatin immunoprecipitation assays, epithelial cell, colorectal cancer cell line, PMID 15509808; chromatin immunoprecipitation assays, epithelial cell, osteosarcoma cell line, PMID 16990795; electrophoretic mobility shift assay, PMID 15574328; cross-linking study, PMID 15664194; cross-linking study, PMID 15710329; unspecified method, PMID 15660129; cross-linking study, PMID 15674334; cross-linking study, PMID 15989967; cross-linking study, PMID 16009130; cross-linking study, PMID 15856012; cross-linking study, PMID 15897882
- TP53 interacts with CDKN1A (physical association; CDKN1A dna). chromatin immunoprecipitation assays, fibroblast, foreskin fibroblast cell line, PMID 16990795; chromatin immunoprecipitation assays, epithelial cell, osteosarcoma cell line, PMID 19042971; unspecified method, PMID 9679054; unspecified method, PMID 16131611; unspecified method, PMID 16434701; unspecified method, PMID 15184659; chromatin immunoprecipitation assay, epithelial cell, glioblastoma cell line, PMID 18443131; chromatin immunoprecipitation assay, epithelial cell, colorectal cancer cell line, PMID 23148227; chromatin immunoprecipitation assay, epithelial cell, osteosarcoma cell line, PMID 22480684; chromatin immunoprecipitation assay, epithelial cell, cervical cancer cell line, PMID 23092970; chromatin immunoprecipitation assay, epithelial cell, embryonic kidney cell line, PMID 21804610; chromatin immunoprecipitation assay, squamous epithelial cell, lung squamous cell carcinoma cell line, PMID 24853421; chromatin immunoprecipitation assay, epithelial cell, embryonic kidney cell line, PMID 26340092
- TP53 interacts with CDKN1A (transcriptional regulation; CDKN1A dna). chromatin immunoprecipitation assay, T cell, peripheral blood, PMID 21483755; electrophoretic mobility supershift assay, PMID 12534345
- TP63 interacts with CDKN1A (physical association; CDKN1A dna). chromatin immunoprecipitation assays, epithelial cell of lung, non-small cell lung cancer cell, PMID 17965458; unspecified method, PMID 9679054; unspecified method, PMID 12640112; chromatin immunoprecipitation assay, keratinocyte, skin, PMID 20424327; chromatin immunoprecipitation assay, squamous epithelial cell, head and neck squamous cell carcinoma cell line, PMID 27132513
- TP73 interacts with CDKN1A (physical association; CDKN1A dna). unspecified method, PMID 16131611; chromatin immunoprecipitation assay, squamous epithelial cell, head and neck squamous cell carcinoma cell line, PMID 27132513
- YY1 interacts with CDKN1A (physical association; CDKN1A dna). chromatin immunoprecipitation assay, epithelial cell, embryonic kidney cell line, PMID 26340092
- ZNF148 interacts with CDKN1A (physical association). unspecified method, PMID 10899165; chromatin immunoprecipitation assay, epithelial cell, hepatoma cell, PMID 22214764